Glutathione transport system permease protein gsiD (gsiD, b0832, UniProt P75799)

Organism: Escherichia coli K-12 MG1655
Location: Cell inner membrane; Multi-pass membrane protein
General function: Involved in transporter activity
Specific function: Part of the ABC transporter complex gsiABCD involved in glutathione import. Probably responsible for the translocation of the substrate across the membrane (Probable)

Metabolites
Adenosine triphosphate; ADP; Glutathione; Hydrogen ion; Phosphate; Water

Gene Ontology
Component: cell part; membrane
Function: transporter activity
Process: establishment of localization; transport

References
PMID 9278503, PMID 16738553, PMID 8905232, PMID 16109926